Organism: Arabidopsis thaliana (Mouse-ear cress)

Sub-pathway: alpha-D-mannose 1-phosphate from D-fructose 6-phosphate
Step 1 of 2: Mannose-6-phosphate isomerase 1, gene PMI1 (At3g02570), UniProt Q9M884, EC 5.3.1.8
  D-mannose 6-phosphate = D-fructose 6-phosphate [RHEA:12356] PMID:18755683
  Cofactors: Zn(2+)
  Regulation: Inhibited by EDTA, Zn(2+), Cd(2+), Co(2+), p-chloromercuribenzoate and L-ascorbic acid (AsA).
Step 1 of 2: Mannose-6-phosphate isomerase 2, gene PMI2 (At1g67070), UniProt Q9FZH5, EC 5.3.1.8
  D-mannose 6-phosphate = D-fructose 6-phosphate [RHEA:12356] PMID:18755683
  Cofactors: Zn(2+)
  Regulation: Inhibited by EDTA, Zn(2+), Cd(2+), DTT, p-chloromercuribenzoate and L-ascorbic acid (AsA).
  Evidence for the pathway: curator inference (PMID:18755683)
Step 2 of 2: Phosphomannomutase, gene PMM (At2g45790), UniProt O80840, EC 5.4.2.8
  alpha-D-mannose 1-phosphate = D-mannose 6-phosphate [RHEA:11140] PMID:17217471
  Cofactors: Mg(2+)
  Location: Cytoplasm

Sub-pathway: GDP-alpha-D-mannose from alpha-D-mannose 1-phosphate (GTP route)
Step 1 of 1: Probable mannose-1-phosphate guanylyltransferase 2, gene At3g55590, UniProt Q9M2S0, EC 2.7.7.13
  alpha-D-mannose 1-phosphate + GTP + H(+) = GDP-alpha-D-mannose + diphosphate [RHEA:15229]
  Function: Catalyzes a reaction of the Smirnoff-Wheeler pathway, the major route to ascorbate biosynthesis in plants.
Step 1 of 1: Probable mannose-1-phosphate guanylyltransferase 3, gene At4g30570, UniProt Q8H1Q7, EC 2.7.7.13
  alpha-D-mannose 1-phosphate + GTP + H(+) = GDP-alpha-D-mannose + diphosphate [RHEA:15229]
  Function: Catalyzes a reaction of the Smirnoff-Wheeler pathway, the major route to ascorbate biosynthesis in plants.
Step 1 of 1: Mannose-1-phosphate guanylyltransferase 1, gene CYT1 (At2g39770), UniProt O22287, EC 2.7.7.13
  alpha-D-mannose 1-phosphate + GTP + H(+) = GDP-alpha-D-mannose + diphosphate [RHEA:15229] PMID:10097187, PMID:35677252
  Location: Cytoplasm. Nucleus
  Function: Essential protein during embryogenesis (PubMed:15266054). Catalyzes a reaction of the Smirnoff-Wheeler pathway, the major route to ascorbate biosynthesis in plants. Plays an essential role in plant growth and development and cell-wall architecture. Provides GDP-mannose, used for cell wall carbohydrate biosynthesis, protein N-glycosylation, as well as for the biosynthesis of the antioxidant ascorbate.
  Evidence for the pathway: experimental (PMID:10097187)

Pathway: GDP-alpha-D-mannose biosynthesis (nucleotide-sugar biosynthesis) in Arabidopsis thaliana (Mouse-ear cress).
